MNXR184711: lysostaphin

Reaction: Peptidoglycan-With-Pentaglycine-Bridges (MNXM1101031) + H2O (WATER) = Peptidoglycan-With-Cle-Pentagly-Bridges (MNXM1101138)
Not balanced or not checked.
Compounds:
- Peptidoglycan-With-Pentaglycine-Bridges (MNXM1101031; seedM:cpd36520)
- H2O (WATER; mnx:WATER), H2O, charge 0, SMILES [H]O[H]
- Peptidoglycan-With-Cle-Pentagly-Bridges (MNXM1101138; seedM:cpd37021), C95H155N27O46*2, charge 0, SMILES [*]O[C@@H]1O[C@H](CO)[C@@H](O[C@@H]2O[C@H](CO)[C@@H](O[C@@H]3O[C@H](CO)[C@@H](O[C@@H]4O[C@H](CO)[C@@H](O[*])[C@H](O)[C@H]4NC(C)=O)[C@H](O[C@H](C)C(=O)N[C@@H](C)C(=O)N[C@H](CCC(=O)N[C@@H](CCCCNC(=O)CNC(=O)CNC(=O)CNC(=O)CNC(=O)C[NH3+])C(=O)N[C@H](C)C(=O)[O-])C(N)=O)[C@H]3NC(C)=O)[C@H](O)[C@H]2NC(C)=O)[C@H](O[C@H](C)C(=O)N[C@@H](C)C(=O)N[C@H](CCC(=O)N[C@@H](CCCCNC(=O)CNC(=O)CNC(=O)CNC(=O)CNC(=O)C[NH3+])C(=O)N[C@H](C)C(=O)N[C@H](C)C(=O)[O-])C(N)=O)[C@H]1NC(C)=O
EC numbers: 3.4.24.75 (lysostaphin)

The same reaction in each source database:
- ModelSEED rxn42618: H2O + Peptidoglycan-With-Pentaglycine-Bridges = Peptidoglycan-With-Cle-Pentagly-Bridges
